MNXR198269: 5-carboxymethyl-2-hydroxymuconic-semialdehyde:NAD+ oxidoreductase

Reaction: NADH (MNXM10) + 5-oxopent-3-ene-1,2,5-tricarboxylic acid (MNXM1370846) = 5-Carboxymethyl-2-hydroxymuconic semialdehyde (MNXM1364428) + H(+) (MNXM1) + NAD(+) (MNXM8) + H2O (WATER)
Mass and charge balanced.
EC numbers: 1.1.1.312 (2-hydroxy-4-carboxymuconate semialdehyde hemiacetal dehydrogenase); 1.2.1.45 (Transferred entry: 1.1.1.312); 1.2.1.60 (5-carboxymethyl-2-hydroxymuconic-semialdehyde dehydrogenase)

The same reaction in each source database:
- ModelSEED rxn03055 (5-carboxymethyl-2-hydroxymuconic-semialdehyde:NAD+ oxidoreductase; 5-carboxymethyl-2-hydroxymuconic-semialdehyde dehydrogenase; R04418; carboxymethylhydroxymuconic semialdehyde dehydrogenase): H2O + NAD + 5-Carboxymethyl-2-hydroxymuconic semialdehyde = NADH + 2 H+ + 5-Carboxymethyl-2-hydroxymuconate
